Antiviral Agents
organism not stated, Comparative Toxicogenomics Database, MeSH D000998

Effects on cell and tissue processes:
- Antiviral Agents analog affects viral DNA genome replication (PMID 22039920)
